MNXR130910: chymase

Reaction: angiotensin I + H2O = Histidinyl-Phenylalanine + angiotensin II
Not balanced or not checked.
Compounds:
- angiotensin I (MNXM10710; chebi:147350), C62H89N17O14, charge 0, SMILES CC[C@H](C)[C@H](NC(=O)[C@H](CC1=CC=C(O)C=C1)NC(=O)[C@@H](NC(=O)[C@H](CCCNC(N)=[NH2+])NC(=O)[C@@H]([NH3+])CC(=O)[O-])C(C)C)C(=O)N[C@@H](CC1=CN=CN1)C(=O)N1CCC[C@H]1C(=O)N[C@@H](CC1=CC=CC=C1)C(=O)N[C@@H](CC1=CNC=N1)C(=O)N[C@@H](CC(C)C)C(=O)[O-]
- H2O (WATER; mnx:WATER), H2O, charge 0, SMILES [H]O[H]
- Histidinyl-Phenylalanine (MNXM1366716; chebi:174893), C15H18N4O3, charge 0, SMILES NC(CC1=CN=CN1)C(=O)NC(CC1=CC=CC=C1)C(=O)O
- angiotensin II (MNXM3036; chebi:58506), C50H71N13O12, charge 0, SMILES CC[C@H](C)[C@H](NC(=O)[C@H](CC1=CC=C(O)C=C1)NC(=O)[C@@H](NC(=O)[C@H](CCCNC(N)=[NH2+])NC(=O)[C@@H]([NH3+])CC(=O)[O-])C(C)C)C(=O)N[C@@H](CC1=CN=CN1)C(=O)N1CCC[C@H]1C(=O)N[C@@H](CC1=CC=CC=C1)C(=O)[O-]
EC numbers: 3.4.21.39 (chymase)

The same reaction in each source database:
- SABIO-RK 11915: H2O + Angiotensin I = Angiotensin II + His-Phe
